Pathway: UMP biosynthesis via de novo pathway
Organism: Coccidioides posadasii (strain C735) (Valley fever fungus)

Class: Pyrimidine metabolism

Sub-pathway: UMP from orotate
Step 1 of 2: Orotate phosphoribosyltransferase, gene URA5, UniProt O93849, EC 2.4.2.10
  orotidine 5'-phosphate + diphosphate = orotate + 5-phospho-alpha-D-ribose 1-diphosphate [RHEA:10380]
  Function: Catalyzes the transfer of a ribosyl phosphate group from 5-phosphoribose 1-diphosphate to orotate, leading to the formation of orotidine monophosphate (OMP).
